Lipoteichoic acid biosynthesis in Streptococcus pneumoniae (strain Hungary19A-6)

Class: Cell wall biogenesis

Member: D-alanyl carrier protein, gene dltC (SPH_2370), UniProt B1I9Y6
  Location: Cytoplasm
  Function: Carrier protein involved in the D-alanylation of lipoteichoic acid (LTA). The loading of thioester-linked D-alanine onto DltC is catalyzed by D-alanine--D-alanyl carrier protein ligase DltA. The DltC-carried D-alanyl group is further transferred to cell membrane phosphatidylglycerol (PG) by forming an ester bond, probably catalyzed by DltD. D-alanylation of LTA plays an important role in modulating the properties of the cell wall in Gram-positive bacteria, influencing the net charge of the cell wall.
  Evidence for the pathway: by sequence model
